MAPK10: pathway-derived functional interactions
Reactome functional interaction network. Organism: Homo sapiens.

MAPK10 acts on [activation, catalysis] ATF2, JUN.
MAPK10 acts on [activation] BAD, BCL2L11, FOXO4, JUND, NR3C1.
MAPK10 acts on [catalysis] STAT1, STAT3.
MAPK10 is acted on by [activation, catalysis] MAP2K4, MAP2K7, RAC1.
MAPK10 is acted on by [activation] APP, BDNF, CD40, CD40LG, CDC42, FLNA, FZD2, MAGED1, NGF, NGFR, PRKCZ, RALA, RALB, ROR2, SORT1, SP1, TRAF2, TRAF3, TRAF6, WNT5A, ZNF274.